Reaction: (R)-glycerate (MNXM1136254) + D-glucose (MNXM1364061) = (2R)-2-O-(alpha-D-glucopyranosyl)-glycerate (MNXM2070) + H2O (WATER)
Mass and charge balanced.
Compounds:
- (R)-glycerate (MNXM1136254; chebi:16659), C3H5O4, charge -1, SMILES O=C([O-])[C@H](O)CO
- D-glucose (MNXM1364061; chebi:4167), C6H12O6, charge 0, SMILES OC[C@H]1OC(O)[C@H](O)[C@@H](O)[C@@H]1O
- (2R)-2-O-(alpha-D-glucopyranosyl)-glycerate (MNXM2070; chebi:62510), C9H15O9, charge -1, SMILES O=C([O-])[C@@H](CO)O[C@H]1O[C@H](CO)[C@@H](O)[C@H](O)[C@H]1O
- H2O (WATER; mnx:WATER), H2O, charge 0, SMILES [H]O[H]

The same reaction in each source database:
- KEGG: 2-O-(alpha-D-Glucopyranosyl)-D-glycerate + H2O <=> D-Glucose + D-Glycerate
- MetaCyc: 2-O-(alpha-D-glucopyranosyl)-D-glycerate + H2O => D-glycerate + D-glucopyranose
- Rhea: (2R)-2-O-(alpha-D-glucopyranosyl)-glycerate + H2O = (R)-glycerate + D-glucose
- ModelSEED: H2O + 2-O-(alpha-D-Glucopyranosyl)-D-glycerate = D-Glucose + Glycerate

Names: 2-O-(alpha-D-glucopyranosyl)-D-glycerate D-glucohydrolase; glucosylglycerate hydrolase
EC numbers: 3.2.1.208 (glucosylglycerate hydrolase); 3.2.1.au
Source identifiers: KEGG R12250, MetaCyc RXN-14901, Rhea 32059, ModelSEED rxn44954
MetaNetX MNXR119009
